Possible Homo sapiens genes, matched automatically to the figure's text: GARS1-DT, CDKN2B-AS1, LINC00842, MIR663AHG, CYTOR, CASC19, ENTPD1-AS1, LINC00862, MRPS30-DT, GABPB1-IT1, RGS5, PSMA3-AS1, LINC02226, GNAS-AS1, DLX6-AS1, EGFR, MIR924HG, TNFAIP3, PVT1, CDKN1A, STX18-AS1, LINC01095, KLF2, MIR100HG, MALAT1, PKD1P6-NPIPP1, POLR2J4, NEAT1, MIR31HG, LINC01619, NUTM2A-AS1, FTX, SEC61G-DT, FIRRE, IGFL2-AS1, MAGI1-IT1, NUTM2B-AS1, SSRP1, EREG, MT1F, TAX1BP1, AREG, SPRED1, MT1HL1, SPRED2, LRIG1, RIN2, MT1G, HRAS, ADAM12, MT1H, MT1E, NOC2L, BTC, CAV2, FOXG1, RIPK2, NRG4

Caption: Network analysis results. (A) ceRNA network. The orange rectangular nodes are mRNAs (messenger RNA), the green diamond nodes are lncRNAs (long noncoding RNA), and the blue oval nodes are miRNAs (microRNA). (B) PPI (protein–protein) interaction network. Purple lines represent co‐expression relationships, red lines represent physical interactions, blue–green lines represent pathway relationships, green lines represent genetic interactions, and line thickness represents the strength of the interaction
Paper: Identification of ferroptosis‐related genes involved in chronic obstructive pulmonary disease based on bioinformatics analysis. Xuejing Luan, et al. Animal Model Exp Med. 2025 Dec;8(12). PMC12884441, F11
Pathway figure: Network analysis results
